NifA regulon
Bradyrhizobium sp. BTAi1, RegPrecise 3

Biological process: Nitrogen fixation
Regulator family: Fis
Regulator locus tag: BBta_5933
Regulog: NifA - Rhizobiales
Regulator type: Transcription factor
Regulation mode: activator
Size: 45 genes in 15 operons
Method: comparative genomics reconstruction; positions are relative to the first gene's start codon

Regulated operons:
Operon bolA-grlA
  Site: TGTCGCAAAGGCGACG at -139 (score 5)
  bolA (BBta_5884): BolA protein, predicted transcription regulator
  grlA (BBta_5883): Glutaredoxin-related protein
Operon fer2
  Site: TGTCGACATCCGAACG at -325 (score 3.6)
  fer2 (BBta_5882): Ferredoxin, 2Fe-2S (AaFd4)
Operon cheY-nifO
  Site: TGTTGCAAACCCGACA at -168 (score 5.1)
  cheY (BBta_5880): Predicted response regulator receiver protein
  nifO (BBta_5881): Nitrogenase-associated protein NifO
Operon xdhC
  Site: TGTCGCATTCACGACA at -255 (score 5.1)
  xdhC (BBta_5936): Xanthine and CO dehydrogenases maturation factor, XdhC/CoxF family
Operon fixB-fixA-fixC-fixX
  Site: TGTCGCATTCCCGACG at -171 (score 5)
  fixB (BBta_5872): Electron transfer flavoprotein, beta subunit
  fixA (BBta_5871): Electron transfer flavoprotein, alpha subunit
  fixC (BBta_5870): Electron-transferring-flavoprotein dehydrogenase
  fixX (BBta_5869): Ferredoxin-like protein, FixX
Operon nifH-nifQ-irr-nifV-nifP-nifW
  Site: TGTCGGGTTTGCAACA at -267 (score 5.1)
  nifH (BBta_5879): Nitrogenase (molybdenum-iron) reductase and maturation protein NifH
  nifQ (BBta_5878): Nitrogenase FeMo-cofactor synthesis molybdenum delivery protein NifQ
  irr (BBta_5877): Iron-responsive regulator Irr, Fur family
  nifV (BBta_5875): Homocitrate synthase (EC 2.3.3.14)
  nifP (BBta_5874): Serine acetyltransferase (EC 2.3.1.30)
  nifW (BBta_5873): Nitrogenase stabilizing/protective protein NifW
Operon fdxN
  Sites: TGTCGCATCTGCGACA at -160 (score 5.4); TGTCGGGAGAGCGACA at -141 (score 4.9)
  fdxN (BBta_5932): 4Fe-4S ferredoxin, nitrogenase-associated
Operon nifA
  Site: TGTTAGAACGCCTACA at -64 (score 4)
  nifA (BBta_5933): Nitrogen fixation transcriptional regulator NifA, Fis family
Operon nifH-nifD-nifK-nifE-nifN-nifX-PF03270-PF05082-fdxB
  Site: TGTCGGGTTTGCAACA at -262 (score 5.1)
  nifH (BBta_5925): Nitrogenase (molybdenum-iron) reductase and maturation protein NifH
  nifD (BBta_5924): Nitrogenase (molybdenum-iron) alpha chain (EC 1.18.6.1)
  nifK (BBta_5923): Nitrogenase (molybdenum-iron) beta chain (EC 1.18.6.1)
  nifE (BBta_5922): Nitrogenase FeMo-cofactor scaffold and assembly protein NifE
  nifN (BBta_5921): Nitrogenase FeMo-cofactor scaffold and assembly protein NifN
  nifX (BBta_5920): Nitrogenase FeMo-cofactor carrier protein NifX
  PF03270 (BBta_5919): Conserved hypothetical protein, probably related to nitrogen fixation protein
  PF05082 (BBta_5918): Conserved hypothetical protein, probably related to nitrogen fixation protein
  fdxB (BBta_5917): Nitrogenase specific ferredoxin III protein FdxB
Operon rpoN
  Site: TGTCGCGGGTGTGACA at -184 (score 4.9)
  rpoN (BBta_0121): RNA polymerase sigma-54 factor RpoN
Operon nifB-frxA-hesB-RPA4627-PF05484-nifZ-nifZ
  Site: TGTTGGCAAGGCGACA at -141 (score 5)
  nifB (BBta_5904): Nitrogenase FeMo-cofactor synthesis FeS core scaffold and assembly protein NifB
  frxA (BBta_5903): 2(4Fe-4S) ferredoxin in Nif regulon, iron-sulfur compound bisynthesis
  hesB (BBta_5902): probable iron binding protein from the HesB_IscA_SufA family in Nif operon
  RPA4627 (BBta_5901): Conserved hypothetical protein, associated with nitrogen fixation genes
  PF05484 (BBta_5900): LRV (FeS)4 cluster domain protein clustered with nitrogenase cofactor synthesis
  nifZ (BBta_5899): Nitrogen fixation protein NifZ
  nifZ (BBta_5898): Nitrogen fixation protein NifZ
Operon modA-modB-modC
  Sites: CGTTGTGTTTGCGACA at -224 (score 4.1); TGTCGAAAGTCGAACA at -193 (score 4.1)
  modA (BBta_2080): Molybdenum ABC transporter, substrate-binding protein ModA (TC 3.A.1.8.1)
  modB (BBta_2079): Molybdate ABC transporter, permease protein
  modC (BBta_2078): Molybdate ABC transporter, ATP-binding protein
Operon iscN-nifU-nifS-nifT
  Sites: TGTCGGATTTGCGCCA at -190 (score 4.8); TGTCGGAAAGTCGACA at -130 (score 5.2); CGTCGGAAACGCCACA at -112 (score 4.3)
  iscN (BBta_5909): Fe-S cofactor nitrogenase synthesis protein IscN
  nifU (BBta_5908): Iron-sulfur cluster assembly scaffold protein NifU
  nifS (BBta_5907): Cysteine desulfurase (EC 2.8.1.7), NifS subfamily
  nifT (BBta_5906): Nitrogen fixation protein NifT
Operon fixR
  Site: TGTCGTGAATGCGACA at -151 (score 5.1)
  fixR (BBta_5935): Oxidoreductase, short chain dehydrogenase/reductase family
Operon ahpC-ahpD
  Site: TGTCGACTTTCCGACA at -105 (score 5.2)
  ahpC (BBta_5863): Alkyl hydroperoxide reductase protein C (EC 1.6.4.-)
  ahpD (BBta_5864): Alkylhydroperoxidase protein D
